EC 3.2.2.16: methylthioadenosine nucleosidase (BRENDA) (part 3 of 4)
Reaction: S-methyl-5'-thioadenosine + H2O = S-methyl-5-thio-D-ribose + adenine

KM (continued):
- 0.01 mM for S-adenosyl-L-homocysteine (wild type enzyme, at pH 7.2 and 25°C); Helicobacter pylori [Mishra 2012]
- 0.0103 mM for 5'-deoxy-5'-methylthioadenosine; Catharanthus roseus [Baxter 1973]
- 0.013 mM for S-adenosyl-L-homocysteine (pH 7.5, 25°C); Streptococcus pneumoniae [Singh 2006]
- 0.0133 mM for S-adenosyl-L-homocysteine (mutant enzyme R164A, in 100 mM HEPES (pH 7.5), at 25°C); Brucella melitensis [Kang 2014]
- 0.014 mM for S-adenosyl-L-homocysteine (mutant enzyme H109A, at pH 7.2 and 25°C); Helicobacter pylori [Mishra 2012]
- 0.015 mM for 5'-deoxy-5'-methylthioadenosine; Solanum lycopersicum [Kushad 1985]
- 0.019 mM for S-adenosyl-L-homocysteine (mutant enzyme F107A, at pH 7.2 and 25°C); Helicobacter pylori [Mishra 2012]
- 0.019 mM for S-methyl-5'-thioadenosine (at pH 7.5 and 25°C); Burkholderia thailandensis [Gao 2013]
- 0.023 mM for 5'-methylthioadenosine (pH 7.5, 25°C); Streptococcus pneumoniae [Singh 2006]
- 0.028 mM for S-methyl-5'-thioadenosine (mutant enzyme Y134A, in 100 mM HEPES (pH 7.5), at 25°C); Brucella melitensis [Kang 2014]
- 0.0301 mM for S-methyl-5'-thioadenosine (mutant enzyme Y134F, in 100 mM HEPES (pH 7.5), at 25°C); Brucella melitensis [Kang 2014]
- 0.033 mM for S-methyl-5'-thioadenosine (mutant enzyme H109A, at pH 7.2 and 25°C); Helicobacter pylori [Mishra 2012]
- 0.0351 mM for S-methyl-5'-thioadenosine (mutant enzyme M144A, in 100 mM HEPES (pH 7.5), at 25°C); Brucella melitensis [Kang 2014]
- 0.037 mM for S-methyl-5'-thioadenosine (mutant enzyme F107A, at pH 7.2 and 25°C); Helicobacter pylori [Mishra 2012]
- 0.0381 mM for S-adenosyl-L-homocysteine (mutant enzyme Y134A, in 100 mM HEPES (pH 7.5), at 25°C); Brucella melitensis [Kang 2014]
- 0.039 mM for S-methyl-5'-thioadenosine (wild type enzyme, at pH 7.2 and 25°C); Helicobacter pylori [Mishra 2012]
- 0.0435 mM for 5'-deoxy-5'-methylthioadenosine; Homo sapiens [Cacciapuoti 1978]
- 0.0452 mM for S-adenosyl-L-homocysteine (mutant enzyme Y134F, in 100 mM HEPES (pH 7.5), at 25°C); Brucella melitensis [Kang 2014]
- 0.055 mM for 5'-methylthioinosine; Lupinus luteus [Guranowski 1981]
- 0.0951 mM for S-adenosyl-L-homocysteine (mutant enzyme M144A, in 100 mM HEPES (pH 7.5), at 25°C); Brucella melitensis [Kang 2014]
- 0.43 mM for 5'-methylthioadenosine (pH 7.5, 25°C); Escherichia coli [Singh 2006]
- 1.3 mM for S-adenosyl-L-homocysteine (pH 7.5, 25°C); Escherichia coli [Singh 2006]
- 2.1 mM for 5'-methylthioadenosine (pH 7.0, 22°C); Oryza sativa [Rzewuski 2007]

kcat:
- 0.0079 s-1 for S-methyl-5'-thioadenosine (mutant enzyme V153I, at pH 7.7 and 25°C); Vibrio cholerae [Wang 2014]
- 0.00973 s-1 for 5'-methylthioadenosine (recombinant enzyme, in 50 mM potassium phosphate, pH 7.0); Staphylococcus aureus [Siu 2008b]
- 0.074 s-1 for S-methyl-5'-thioadenosine (mutant enzyme A113P/V153I, at pH 7.7 and 25°C); Vibrio cholerae [Wang 2014]
- 0.11 s-1 for S-methyl-5'-thioadenosine (mutant enzyme A113P/V153I/R158G, at pH 7.7 and 25°C); Vibrio cholerae [Wang 2014]
- 0.15 s-1 for S-adenosyl-L-homocysteine (mutant enzyme M144A, in 100 mM HEPES (pH 7.5), at 25°C); Brucella melitensis [Kang 2014]
- 0.17 s-1 for S-methyl-5'-thioadenosine (mutant enzyme A113P, at pH 7.7 and 25°C); Vibrio cholerae [Wang 2014]
- 0.18 s-1 for S-methyl-5'-thioadenosine (wild type enzyme, at pH 7.7 and 25°C); Vibrio cholerae [Wang 2014]
- 0.25 s-1 for 5'-methylthioadenosine (pH 7.5, 25°C); Streptococcus pneumoniae [Singh 2006]
- 0.32 s-1 for S-methyl-5'-thioadenosine (wild type enzyme, at pH 7.7 and 25°C); Escherichia coli [Wang 2014]
- 0.35 s-1 for S-adenosyl-L-homocysteine (mutant enzyme Y134F, in 100 mM HEPES (pH 7.5), at 25°C); Brucella melitensis [Kang 2014]
- 0.37 s-1 for S-adenosyl-L-homocysteine (mutant enzyme W179F, in 100 mM HEPES (pH 7.5), at 25°C); Brucella melitensis [Kang 2014]
- 0.37 s-1 for S-adenosyl-L-homocysteine (pH 7.5, 25°C); Streptococcus pneumoniae [Singh 2006]
- 0.39 s-1 for S-adenosyl-L-homocysteine (mutant enzyme Y134A, in 100 mM HEPES (pH 7.5), at 25°C); Brucella melitensis [Kang 2014]
- 0.44 s-1 for S-adenosyl-L-homocysteine (mutant enzyme F107A, at pH 7.2 and 25°C); Helicobacter pylori [Mishra 2012]
- 0.49 s-1 for 5'-methylthioadenosine (recombinant enzyme, in 50 mM potassium phosphate, pH 7.0); Escherichia coli [Siu 2008b]
- 0.51 s-1 for S-methyl-5'-thioadenosine (mutant enzyme M144A, in 100 mM HEPES (pH 7.5), at 25°C); Brucella melitensis [Kang 2014]
- 0.55 s-1 for S-adenosyl-L-homocysteine (mutant enzyme S167A, in 100 mM HEPES (pH 7.5), at 25°C); Brucella melitensis [Kang 2014]
- 0.58 s-1 for S-methyl-5'-thioadenosine (mutant enzyme S167A, in 100 mM HEPES (pH 7.5), at 25°C); Brucella melitensis [Kang 2014]
- 0.58 s-1 for S-methyl-5'-thioadenosine (mutant enzyme W179F, in 100 mM HEPES (pH 7.5), at 25°C); Brucella melitensis [Kang 2014]
- 0.69 s-1 for S-methyl-5'-thioadenosine (mutant enzyme W179A, in 100 mM HEPES (pH 7.5), at 25°C); Brucella melitensis [Kang 2014]
- 0.71 s-1 for S-methyl-5'-thioadenosine (mutant enzyme Y134F, in 100 mM HEPES (pH 7.5), at 25°C); Brucella melitensis [Kang 2014]
- 0.74 s-1 for S-adenosyl-L-homocysteine (mutant enzyme H109A, at pH 7.2 and 25°C); Helicobacter pylori [Mishra 2012]
- 0.78 s-1 for S-methyl-5'-thioadenosine (mutant enzyme Y134A, in 100 mM HEPES (pH 7.5), at 25°C); Brucella melitensis [Kang 2014]
- 0.86 s-1 for S-adenosyl-L-homocysteine (mutant enzyme W179A, in 100 mM HEPES (pH 7.5), at 25°C); Brucella melitensis [Kang 2014]
- 0.92 s-1 for S-adenosyl-L-homocysteine (mutant enzyme R85H, in 100 mM HEPES (pH 7.5), at 25°C); Brucella melitensis [Kang 2014]
- 0.93 s-1 for S-adenosyl-L-homocysteine (mutant enzyme R85A, in 100 mM HEPES (pH 7.5), at 25°C); Brucella melitensis [Kang 2014]
- 1 s-1 for S-methyl-5'-thioadenosine (mutant enzyme F107A, at pH 7.2 and 25°C); Helicobacter pylori [Mishra 2012]
- 1.1 s-1 for S-adenosyl-L-homocysteine (mutant enzyme A15M, in 100 mM HEPES (pH 7.5), at 25°C); Brucella melitensis [Kang 2014]
- 1.2 s-1 for S-methyl-5'-thioadenosine (mutant enzyme H109A, at pH 7.2 and 25°C); Helicobacter pylori [Mishra 2012]
- 1.3 s-1 for S-methyl-5'-thioadenosine (mutant enzyme R85H, in 100 mM HEPES (pH 7.5), at 25°C); Brucella melitensis [Kang 2014]
- 1.4 s-1 for S-methyl-5'-thioadenosine (mutant enzyme R85A, in 100 mM HEPES (pH 7.5), at 25°C); Brucella melitensis [Kang 2014]
- 1.8 s-1 for S-adenosyl-L-homocysteine (wild type enzyme, at pH 7.2 and 25°C); Helicobacter pylori [Mishra 2012]
- 1.8 s-1 for S-methyl-5'-thioadenosine (at pH 7.5 and 25°C); Burkholderia thailandensis [Gao 2013]
- 1.8 s-1 for S-methyl-5'-thioadenosine (mutant enzyme A15M, in 100 mM HEPES (pH 7.5), at 25°C); Brucella melitensis [Kang 2014]
- 10.2 s-1 for S-methyl-5'-thioadenosine (wild type enzyme, at pH 7.2 and 25°C); Staphylococcus aureus [Wang 2014]
- 18.7 s-1 for 5'-methylthioadenosine (22°C); Arabidopsis thaliana [Siu 2008a]
- 18.7 s-1 for 5'-methylthioadenosine (in 100 mM sodium phosphate buffer, pH 7.0); Arabidopsis thaliana [Siu 2008a]
- 2 s-1 for 5'-methylthioadenosine (22°C); Arabidopsis thaliana [Siu 2008a]
- 2 s-1 for 5'-methylthioadenosine (at 25°C, in 100 mM HEPES, pH 7.5, and 50 mM KCl); Vibrio cholerae serotype O1 [Gutierrez 2009]
- 2.1 s-1 for S-adenosyl-L-homocysteine (mutant enzyme V34A, in 100 mM HEPES (pH 7.5), at 25°C); Brucella melitensis [Kang 2014]
- 2.1 s-1 for S-adenosyl-L-homocysteine (pH 7.5, 25°C); Escherichia coli [Singh 2006]
- 2.3 s-1 for 5'-methylthioadenosine (pH 7.5, 25°C, recombinant enzyme); Escherichia coli [Thomas 2012]
- 2.3 s-1 for S-adenosyl-L-homocysteine (mutant enzyme V34I, in 100 mM HEPES (pH 7.5), at 25°C); Brucella melitensis [Kang 2014]
- 2.3 s-1 for S-methyl-5'-thioadenosine (in 100 mM HEPES, 50 mM KCl (pH 7.5), at 25°C); Escherichia coli [Thomas 2012]
- 2.5 s-1 for S-methyl-5'-thioadenosine (mutant enzyme V34I, in 100 mM HEPES (pH 7.5), at 25°C); Brucella melitensis [Kang 2014]
- 2.7 s-1 for S-methyl-5'-thioadenosine (mutant enzyme V34A, in 100 mM HEPES (pH 7.5), at 25°C); Brucella melitensis [Kang 2014]
- 20 s-1 for 5'-methylthioadenosine (pH 7.5, 25°C, recombinant enzyme); Salmonella enterica [Thomas 2012]
- 20 s-1 for S-methyl-5'-thioadenosine (in 100 mM HEPES, 50 mM KCl (pH 7.5), at 25°C); Salmonella enterica [Thomas 2012]
- 3.8 s-1 for S-methyl-5'-thioadenosine (wild type enzyme, at pH 7.2 and 25°C); Helicobacter pylori [Mishra 2012]
- 4 s-1 for 5'-methylthioadenosine (pH 7.5, 25°C); Escherichia coli [Singh 2006]
- 4.2 s-1 for 5'-methylthioadenosine (pH 7.5, 25°C, recombinant enzyme); Vibrio cholerae serotype O1 [Thomas 2012]
- 4.2 s-1 for S-methyl-5'-thioadenosine (in 100 mM HEPES, 50 mM KCl (pH 7.5), at 25°C); Vibrio cholerae serotype O1 [Thomas 2012]
- 4.7 s-1 for S-adenosyl-L-homocysteine (mutant enzyme R164A, in 100 mM HEPES (pH 7.5), at 25°C); Brucella melitensis [Kang 2014]
- 7.1 s-1 for S-adenosyl-L-homocysteine (wild type enzyme, in 100 mM HEPES (pH 7.5), at 25°C); Brucella melitensis [Kang 2014]
- 7.2 s-1 for S-methyl-5'-thioadenosine (mutant enzyme F104C/C186S, at pH 7.2 and 25°C); Staphylococcus aureus [Wang 2014]
- 8 s-1 for S-methyl-5'-thioadenosine (mutant enzyme R164A, in 100 mM HEPES (pH 7.5), at 25°C); Brucella melitensis [Kang 2014]
- 8.8 s-1 for S-methyl-5'-thioadenosine (wild type enzyme, in 100 mM HEPES (pH 7.5), at 25°C); Brucella melitensis [Kang 2014]

kcat/KM:
- 0.00012 mM-1 s-1 for S-methyl-5'-thioadenosine (in 100 mM HEPES, 50 mM KCl (pH 7.5), at 25°C); Escherichia coli, Vibrio cholerae serotype O1 [Thomas 2012]
- 0.5 mM-1 s-1 for 5'-methylthioadenosine (pH 7.5, 25°C, recombinant enzyme); Salmonella enterica [Thomas 2012]
- 1.2 mM-1 s-1 for 5'-methylthioadenosine (pH 7.5, 25°C, recombinant enzyme); Vibrio cholerae serotype O1 [Thomas 2012]
- 1.6 mM-1 s-1 for S-adenosyl-L-homocysteine (mutant enzyme M144A, in 100 mM HEPES (pH 7.5), at 25°C); Brucella melitensis [Kang 2014]
- 10 mM-1 s-1 for S-adenosyl-L-homocysteine (mutant enzyme Y134A, in 100 mM HEPES (pH 7.5), at 25°C); Brucella melitensis [Kang 2014]
- 100 mM-1 s-1 for S-adenosyl-L-homocysteine (mutant enzyme S167A, in 100 mM HEPES (pH 7.5), at 25°C); Brucella melitensis [Kang 2014]
- 110 mM-1 s-1 for S-adenosyl-L-homocysteine (mutant enzyme W179A, in 100 mM HEPES (pH 7.5), at 25°C); Brucella melitensis [Kang 2014]
- 11300 mM-1 s-1 for S-methyl-5'-thioadenosine (wild type enzyme, at pH 7.2 and 25°C); Staphylococcus aureus [Wang 2014]
- 1200 mM-1 s-1 for 5'-methylthioadenosine (pH 7.5, 25°C, recombinant enzyme); Escherichia coli [Thomas 2012]
- 130 mM-1 s-1 for S-methyl-5'-thioadenosine (mutant enzyme S167A, in 100 mM HEPES (pH 7.5), at 25°C); Brucella melitensis [Kang 2014]
- 130 mM-1 s-1 for S-methyl-5'-thioadenosine (mutant enzyme W179A, in 100 mM HEPES (pH 7.5), at 25°C); Brucella melitensis [Kang 2014]
- 140 mM-1 s-1 for S-adenosyl-L-homocysteine (mutant enzyme R85A, in 100 mM HEPES (pH 7.5), at 25°C); Brucella melitensis [Kang 2014]
- 15 mM-1 s-1 for S-methyl-5'-thioadenosine (mutant enzyme M144A, in 100 mM HEPES (pH 7.5), at 25°C); Brucella melitensis [Kang 2014]
- 150 mM-1 s-1 for S-adenosyl-L-homocysteine (mutant enzyme R85H, in 100 mM HEPES (pH 7.5), at 25°C); Brucella melitensis [Kang 2014]
- 170 mM-1 s-1 for S-adenosyl-L-homocysteine (wild type enzyme, at pH 7.2 and 25°C); Helicobacter pylori [Mishra 2012]
- 18 mM-1 s-1 for S-methyl-5'-thioadenosine (mutant enzyme V153I, at pH 7.7 and 25°C); Vibrio cholerae [Wang 2014]
- 1800 mM-1 s-1 for S-adenosyl-L-homocysteine (wild type enzyme, in 100 mM HEPES (pH 7.5), at 25°C); Brucella melitensis [Kang 2014]
- 200 mM-1 s-1 for S-methyl-5'-thioadenosine (mutant enzyme A113P/V153I/R158G, at pH 7.7 and 25°C); Vibrio cholerae [Wang 2014]
- 23 mM-1 s-1 for S-adenosyl-L-homocysteine (mutant enzyme F107A, at pH 7.2 and 25°C); Helicobacter pylori [Mishra 2012]
- 2300 mM-1 s-1 for S-methyl-5'-thioadenosine (wild type enzyme, at pH 7.7 and 25°C); Escherichia coli [Wang 2014]
- 24 mM-1 s-1 for S-methyl-5'-thioadenosine (mutant enzyme Y134F, in 100 mM HEPES (pH 7.5), at 25°C); Brucella melitensis [Kang 2014]
- 2480 mM-1 s-1 for S-methyl-5'-thioadenosine (mutant enzyme F104C/C186S, at pH 7.2 and 25°C); Staphylococcus aureus [Wang 2014]
- 250 mM-1 s-1 for S-methyl-5'-thioadenosine (mutant enzyme R85A, in 100 mM HEPES (pH 7.5), at 25°C); Brucella melitensis [Kang 2014]
- 27 mM-1 s-1 for S-methyl-5'-thioadenosine (mutant enzyme F107A, at pH 7.2 and 25°C); Helicobacter pylori [Mishra 2012]
- 270 mM-1 s-1 for S-adenosyl-L-homocysteine (mutant enzyme A15M, in 100 mM HEPES (pH 7.5), at 25°C); Brucella melitensis [Kang 2014]
- 28 mM-1 s-1 for S-methyl-5'-thioadenosine (mutant enzyme Y134A, in 100 mM HEPES (pH 7.5), at 25°C); Brucella melitensis [Kang 2014]
- 280 mM-1 s-1 for S-methyl-5'-thioadenosine (mutant enzyme R85H, in 100 mM HEPES (pH 7.5), at 25°C); Brucella melitensis [Kang 2014]
- 3000 mM-1 s-1 for S-methyl-5'-thioadenosine (wild type enzyme, at pH 7.7 and 25°C); Vibrio cholerae [Wang 2014]
- 330 mM-1 s-1 for S-adenosyl-L-homocysteine (mutant enzyme V34A, in 100 mM HEPES (pH 7.5), at 25°C); Brucella melitensis [Kang 2014]
- 350 mM-1 s-1 for S-adenosyl-L-homocysteine (mutant enzyme R164A, in 100 mM HEPES (pH 7.5), at 25°C); Brucella melitensis [Kang 2014]
- 37 mM-1 s-1 for S-methyl-5'-thioadenosine (mutant enzyme H109A, at pH 7.2 and 25°C); Helicobacter pylori [Mishra 2012]
- 38 mM-1 s-1 for S-adenosyl-L-homocysteine (mutant enzyme W179F, in 100 mM HEPES (pH 7.5), at 25°C); Brucella melitensis [Kang 2014]
- 390 mM-1 s-1 for S-adenosyl-L-homocysteine (mutant enzyme V34I, in 100 mM HEPES (pH 7.5), at 25°C); Brucella melitensis [Kang 2014]
- 400 mM-1 s-1 for S-methyl-5'-thioadenosine (mutant enzyme A113P/V153I, at pH 7.7 and 25°C); Vibrio cholerae [Wang 2014]
- 4000 mM-1 s-1 for S-methyl-5'-thioadenosine (wild type enzyme, in 100 mM HEPES (pH 7.5), at 25°C); Brucella melitensis [Kang 2014]
- 50000 mM-1 s-1 for S-methyl-5'-thioadenosine (in 100 mM HEPES, 50 mM KCl (pH 7.5), at 25°C); Salmonella enterica [Thomas 2012]
- 51 mM-1 s-1 for S-adenosyl-L-homocysteine (mutant enzyme H109A, at pH 7.2 and 25°C); Helicobacter pylori [Mishra 2012]
- 510 mM-1 s-1 for S-methyl-5'-thioadenosine (mutant enzyme V34A, in 100 mM HEPES (pH 7.5), at 25°C); Brucella melitensis [Kang 2014]
- 560 mM-1 s-1 for S-methyl-5'-thioadenosine (mutant enzyme V34I, in 100 mM HEPES (pH 7.5), at 25°C); Brucella melitensis [Kang 2014]
- 580 mM-1 s-1 for S-methyl-5'-thioadenosine (mutant enzyme A15M, in 100 mM HEPES (pH 7.5), at 25°C); Brucella melitensis [Kang 2014]
- 600 mM-1 s-1 for S-methyl-5'-thioadenosine (mutant enzyme R164A, in 100 mM HEPES (pH 7.5), at 25°C); Brucella melitensis [Kang 2014]
- 7.8 mM-1 s-1 for S-adenosyl-L-homocysteine (mutant enzyme Y134F, in 100 mM HEPES (pH 7.5), at 25°C); Brucella melitensis [Kang 2014]
- 700 mM-1 s-1 for S-methyl-5'-thioadenosine (mutant enzyme A113P, at pH 7.7 and 25°C); Vibrio cholerae [Wang 2014]
- 79 mM-1 s-1 for S-methyl-5'-thioadenosine (mutant enzyme W179F, in 100 mM HEPES (pH 7.5), at 25°C); Brucella melitensis [Kang 2014]
- 95 mM-1 s-1 for S-methyl-5'-thioadenosine (at pH 7.5 and 25°C); Burkholderia thailandensis [Gao 2013]
- 97 mM-1 s-1 for S-methyl-5'-thioadenosine (wild type enzyme, at pH 7.2 and 25°C); Helicobacter pylori [Mishra 2012]

Specific activity:
- amide proton exchange rates of isozyme AtMTAN1; Arabidopsis thaliana [Siu 2011]
- 0.025 µmol/min/mg (crude extract, at pH 7.0 and 37°C); Glycine max [Cho 2012]
- 0.038 µmol/min/mg (crude extract, with 5'-methylthioadenosine as substrate, in 50 mM potassium phosphate buffer, pH 7.0, at 37°C); Escherichia coli [Della Ragione 1985]
- 0.28 µmol/min/mg (substrate 5'-adenosylcysteine, pH 7.0, 22°C); Oryza sativa [Rzewuski 2007]
- 0.38 µmol/min/mg (substrate adenosine, 22°C); Arabidopsis thaliana [Siu 2008a]
- 0.46 µmol/min/mg (substrate 5'-chloroadenosine, 22°C); Arabidopsis thaliana [Siu 2008a]
- 0.61 µmol/min/mg (substrate 5'-adenosylhomocysteine, pH 7.0, 22°C); Oryza sativa [Rzewuski 2007]
- 0.83 µmol/min/mg (substrate 5'-chloroadenosine, 22°C); Arabidopsis thaliana [Siu 2008a]
- 0.84 µmol/min/mg (substrate 5'-fluorosulfonylbenzoyladenosine, pH 7.0, 22°C); Oryza sativa [Rzewuski 2007]
- 0.9 µmol/min/mg (substrate S-adenosylhomocysteine, 22°C); Arabidopsis thaliana [Siu 2008a]
- 1.06 µmol/min/mg (substrate 5'-iodoadenosine, 22°C); Arabidopsis thaliana [Siu 2008a]
- 1.36 µmol/min/mg (substrate 5'-phenylthioadenosine, 22°C); Arabidopsis thaliana [Siu 2008a]
- 1.5 µmol/min/mg (substrate 5'-butylthioadenosine, 22°C); Arabidopsis thaliana [Siu 2008a]
- 1.85 µmol/min/mg (substrate 5'-isobutylthioadenosine, 22°C); Arabidopsis thaliana [Siu 2008a]
- 1.98 µmol/min/mg (substrate 5'-isobutylthioadenosine, 22°C); Arabidopsis thaliana [Siu 2008a]
- 11.05 µmol/min/mg (substrate 5'-methylthioadenosine, 22°C); Arabidopsis thaliana [Siu 2008a]
- 16.88 µmol/min/mg (after 675.2fold purification, at pH 7.0 and 37°C); Glycine max [Cho 2012]
- 16.88 µmol/min/mg (purified native enzyme, pH 7.0, 37°C); Glycine max [Cho 2012]
- 2.07 µmol/min/mg (substrate 5'-phenylthioadenosine, pH 7.0, 22°C); Oryza sativa [Rzewuski 2007]
- 2.24 µmol/min/mg (substrate 5'-iodothioadenosine, pH 7.0, 22°C); Oryza sativa [Rzewuski 2007]
- 2.35 µmol/min/mg (substrate 5'-butylthioadenosine, pH 7.0, 22°C); Oryza sativa [Rzewuski 2007]
- 2.44 µmol/min/mg (substrate 5'-phenylthioadenosine, 22°C); Arabidopsis thaliana [Siu 2008a]
- 2.6 µmol/min/mg (substrate 5'-ethylthioadenosine, 22°C); Arabidopsis thaliana [Siu 2008a]
- 2.72 µmol/min/mg (substrate 5'-butylthioadenosine, 22°C); Arabidopsis thaliana [Siu 2008a]
- 2.75 µmol/min/mg; Homo sapiens [Cacciapuoti 1978]
- 2.75 µmol/min/mg (substrate 5'-isobutylthioadenosine, pH 7.0, 22°C); Oryza sativa [Rzewuski 2007]
- 2.85 µmol/min/mg (substrate 5'-propylthioadenosine, pH 7.0, 22°C); Oryza sativa [Rzewuski 2007]
- 2.95 µmol/min/mg (substrate 5'-ethylthioadenosine, pH 7.0, 22°C); Oryza sativa [Rzewuski 2007]
- 27 µmol/min/mg; Lupinus luteus [Guranowski 1981]
- 3.04 µmol/min/mg (substrate 5'-isopropylthioadenosine, pH 7.0, 22°C); Oryza sativa [Rzewuski 2007]
- 3.14 µmol/min/mg (substrate 5'-iodoadenosine, 22°C); Arabidopsis thaliana [Siu 2008a]
- 3.84 µmol/min/mg (substrate 5'-methylthioadenosine, pH 7.0, 22°C); Oryza sativa [Rzewuski 2007]
- 373 µmol/min/mg (after 9810fold purification, with 5'-methylthioadenosine as substrate, in 50 mM potassium phosphate buffer, pH 7.0, at 37°C); Escherichia coli [Della Ragione 1985]
- 4.1 µmol/min/mg (Bgp protein, using 5'-methylthioadenosine as substrate, pH 5.0); Borreliella burgdorferi [Cornell 2009]
- 4.4 µmol/min/mg (Pfs protein, using 5'-methylthioadenosine as substrate, pH 5.0); Borreliella burgdorferi [Cornell 2009]
- 4.42 µmol/min/mg (substrate 5'-ethylthioadenosine, 22°C); Arabidopsis thaliana [Siu 2008a]
- 6.25 µmol/min/mg (substrate 5'-methylthioadenosine, 22°C); Arabidopsis thaliana [Siu 2008a]

Function:
- active site structure involving E14 and D199, overview; Helicobacter pylori [Kim 2014]
- malfunction (enzyme deficiency affects both vegetative and reproductive development and leads to altered polyamine profiles and altered nicotinamine levels); Arabidopsis thaliana [Waduwara-Jayabahu 2012]
- malfunction (enzyme inhibition disrupts the production of autoinducers, the chemical messengers required for quorum sensing); Escherichia coli, Salmonella enterica, Vibrio cholerae serotype O1 [Thomas 2012]
- malfunction (the deletion of the enzyme gene reduces bacterial clumping ability and results in the decreased biofilm formation. The gene mutation also significantly decreases the amount of eDNA present in the biofilm and the cell autolysis); Staphylococcus aureus [Bao 2015]
- metabolism (5'-methylthioadenosine/S-adenosylhomocysteine nucleosidase plays a key role in the methionine-recycling pathway of bacteria and plants); Escherichia coli, Arabidopsis thaliana [Siu 2011]
- metabolism (the enzyme is involved in the second step of the futalosine pathway, which is crucial for the biosynthesis of the essential prokaryotic respiratory compound menaquinone, which is a key molecule in the bacterial respiratory pathway and a lipid-soluble electron carrier known in eukaryotes as vitamin K2, overview); Helicobacter pylori [Kim 2014]
- metabolism (the enzyme plays a key role in the metabolism of Mycobacterium tuberculosis); Mycobacterium tuberculosis [Chen 2012]
- physiological function (the enzyme is essential for the virulence of Staphylococcus aureus. The enzyme is not essential for growth under nutrient-rich conditions, but is essential for AI-2 production); Staphylococcus aureus [Bao 2013]
- physiological function (the enzyme is not essential for growth under nutrient-rich conditions, but is essential for AI-2 production. The enzyme is associated with Staphylococcus aureus subcutaneous abscess infection of mice); Staphylococcus aureus [Bao 2013]
- physiological function (the enzyme promotes autolysis-dependent release of eDNA and biofilm formation); Staphylococcus aureus [Bao 2015]

Localisation:
- cell surface (Bgp protein); Borreliella burgdorferi [Cornell 2009]
- cytoplasm (Pfs protein); Borreliella burgdorferi [Cornell 2009]
- cytosol; Acetabularia acetabulum [Yamakawa 1979]

Source tissue:
- bud; Arabidopsis thaliana [Waduwara-Jayabahu 2012]
- cotyledon; Glycine max [Cho 2012]
- flower (flowers express the highest level of the MTAN transcript); Arabidopsis thaliana [Oh 2008]
- fruit; Persea americana [Kushad 1988]
- leaf; Arabidopsis thaliana [Waduwara-Jayabahu 2012]
- leaf (rosette and cauline leaves); Arabidopsis thaliana [Oh 2008]
- placenta; Homo sapiens [Cacciapuoti 1978]
- root; Arabidopsis thaliana [Oh 2008]
- seed; Lupinus luteus, Pisum sativum [Guranowski 1983, Guranowski 1981, Dunn 1994]
- seedling; Catharanthus roseus, Arabidopsis thaliana [Baxter 1973, Waduwara-Jayabahu 2012]
- stem; Arabidopsis thaliana [Oh 2008]

Variants:
- residues L181/M168 and F148/L135 in isoforms MTAN1 and MTAN2, respectively, are responsible for the divergence in specificity of the isoforms; Arabidopsis thaliana [Siu 2008a]
- A113P (the mutant shows reduced catalytic efficiency compared to the wild type enzyme); Vibrio cholerae [Wang 2014]
- A113P/V153I (the mutant shows reduced catalytic efficiency compared to the wild type enzyme); Vibrio cholerae [Wang 2014]
- A113P/V153I/R158G (the mutant shows reduced catalytic efficiency compared to the wild type enzyme); Vibrio cholerae [Wang 2014]
- A15M (the mutant exhibits less than 16% catalytic efficiency compared to the wild type); Brucella melitensis [Kang 2014]
- D168A (inactive); Brucella melitensis [Kang 2014]
- D168N (inactive); Brucella melitensis [Kang 2014]
- D198N (inactive); Helicobacter pylori [Mishra 2012]
- D199A (site-directed mutagenesis, structure determination and comparison to the wild-type enzyme); Helicobacter pylori [Kim 2014]
- D199A (the enzyme shows minor activity towards 6-amino-6-deoxyfutalosine); Helicobacter pylori [Kim 2014]
- D199N (inactive); Helicobacter pylori [Kim 2014]
- D199N (site-directed mutagenesis, structure determination and comparison to the wild-type enzyme); Helicobacter pylori [Kim 2014]
- D211N (the mutation completely abolishes enzyme activity); Lupinus luteus [Bretes 2011]
- E145A (inactive); Brucella melitensis [Kang 2014]
- E145Q (inactive); Brucella melitensis [Kang 2014]
- E14A (inactive); Helicobacter pylori [Kim 2014]
- E14Q (site-directed mutagenesis, structure determination and comparison to the wild-type enzyme); Helicobacter pylori [Kim 2014]
- E14Q (the enzyme shows minor activity towards 6-amino-6-deoxyfutalosine); Helicobacter pylori [Kim 2014]
- E173Q (inactive); Staphylococcus aureus [Wang 2014]
- E174Q (site-directed mutagenesis, structure comparison with the wild-type enzyme); Escherichia coli [Siu 2011]
- E188Q (the mutant shows only trace amounts of activity towards 5'-methylthioadenosine); Lupinus luteus [Bretes 2011]
- E18A (inactive); Brucella melitensis [Kang 2014]
- E18Q (inactive); Brucella melitensis [Kang 2014]
- E24Q (the mutation completely abolishes enzyme activity); Lupinus luteus [Bretes 2011]
- F104C/C186S (the mutant shows reduced activity compared to the wild type); Staphylococcus aureus [Wang 2014]
- F107A (the mutant shows reduced activity compared to the wild type enzyme); Helicobacter pylori [Mishra 2012]
- F134L (the mutant acquires the ability to hydrolyze S-adenosyl-L-homocysteine); Lupinus luteus [Bretes 2011]
- H109A (the mutant shows reduced activity compared to the wild type enzyme); Helicobacter pylori [Mishra 2012]
- M144A (the mutant exhibits less than 1% catalytic efficiency compared to the wild type); Brucella melitensis [Kang 2014]
- R164A (the variant displays catalytic efficiencies of less than 20% compared to the wild type); Brucella melitensis [Kang 2014]
- R85A (the mutant exhibits less than 8% catalytic efficiency compared to the wild type); Brucella melitensis [Kang 2014]
- R85H (the mutant exhibits less than 9% catalytic efficiency compared to the wild type); Brucella melitensis [Kang 2014]
- S167A (the mutant exhibits less than 6% catalytic efficiency compared to the wild type); Brucella melitensis [Kang 2014]
- V153I (the mutant shows strongly reduced catalytic efficiency compared to the wild type enzyme); Vibrio cholerae [Wang 2014]
- V34A (the mutant exhibits less than 19% catalytic efficiency compared to the wild type); Brucella melitensis [Kang 2014]
- V34I (the mutant exhibits less than 22% catalytic efficiency compared to the wild type); Brucella melitensis [Kang 2014]
- W179A (the mutant exhibits less than 7% catalytic efficiency compared to the wild type); Brucella melitensis [Kang 2014]
- W179F (the mutant exhibits less than 3% catalytic efficiency compared to the wild type); Brucella melitensis [Kang 2014]
- Y134A (the mutant exhibits less than 1% catalytic efficiency compared to the wild type); Brucella melitensis [Kang 2014]
- Y134F (the mutant exhibits less than 1% catalytic efficiency compared to the wild type); Brucella melitensis [Kang 2014]

References:
[Kushad 1988] Kushad, M.M.; Yelenosky, G.; Knight, R. Interrelationship of polyamine and ethylene biosynthesis during avocado fruit development and ripening (1988), Plant Physiol., 87, 463-467.
[Kushad 1985] Kushad, M.M.; Richardson, D.G.; Ferro, A.J. 5'-Methylthioadenosine nucleosidase and 5-methylthioribose kinase activities and ethylene production during tomato fruit development and ripening (1985), Plant Physiol., 79, 525-529.
[Guranowski 1983] Guranowski, A.B.; Chiang, P.K.; Cantoni, G.L. 5'-Methylthioadenosine nucleosidase(Lupinus luteus seeds) (1983), Methods Enzymol., 94, 365-369.
[Guranowski 1981] Guranowski, A.B.; Chiang, P.K.; Cantoni, G.L. 5'-Methylthioadenosine nucleosidase. Purification and characterization of the enzyme from Lupinus luteus seeds (1981), Eur. J. Biochem., 114, 293-299.
[Yamakawa 1979] Yamakawa, M.; Schweiger, H.G. 5'-Methylthioadenosine nucleosidase, some characteristics of an enzyme from Acetabularia (1979), Dev. Cell Biol., 3, 241-254.
[Cacciapuoti 1978] Cacciapuoti, G.; Oliva, A.; Zappia, V. Studies on phosphate-activated 5'-methylthioadenosine nucleosidase from human placenta (1978), Int. J. Biochem., 9, 35-41.
[Baxter 1973] Baxter, C.; Coscia, C.J. In vitro synthesis of spermidine in the higher plant, Vinca rosea (1973), Biochem. Biophys. Res. Commun., 54, 147-154.
[Dunn 1994] Dunn, S.M.; Bryant, J.A.; Kerr, M.W. A simple spectrophotometric assay for plant 5'-deoxy-5'-methylthioadenosine nucleosidase using xanthine oxidase a coupling enzyme (1994), Phytochem. Anal., 5, 286-290.
[Della Ragione 1985] Della Ragione, F.; Porcelli, M.; Carteni-Farina, M.; Zappia, V. Escherichia coli S-adenosylhomocysteine/5'-methylthioadenosine nucleosidasepurification, substrate specificity and mechanisms of action (1985), Biochem. J., 232, 335-341.
[Singh 2006] Singh, V.; Shi, W.; Almo, S.C.; Evans, G.B.; Furneaux, R.H.; Tyler, P.C.; Painter, G.F.; Lenz, D.H.; Mee, S.; Zheng, R.; Schramm, V.L. Structure and inhibition of a quorum sensing target from Streptococcus pneumoniae (2006), Biochemistry, 45, 12929-12941.
[Rzewuski 2007] Rzewuski, G.; Cornell, K.A.; Rooney, L.; Buerstenbinder, K.; Wirtz, M.; Hell, R.; Sauter, M. OsMTN encodes a 5-methylthioadenosine nucleosidase that is up-regulated during submergence-induced ethylene synthesis in rice (Oryza sativa L.) (2007), J. Exp. Bot., 58, 1505-1514.
[Siu 2008a] Siu, K.K.; Lee, J.E.; Sufrin, J.R.; Moffatt, B.A.; McMillan, M.; Cornell, K.A.; Isom, C.; Howell, P.L. Molecular determinants of substrate specificity in plant 5-methylthioadenosine nucleosidases (2008), J. Mol. Biol., 378, 112-128.
[Siu 2008b] Siu, K.K.; Lee, J.E.; Smith, G.D.; Horvatin-Mrakovcic, C.; Howell, P.L. Structure of Staphylococcus aureus 5-methylthioadenosine/S-adenosylhomocysteine nucleosidase (2008), Acta Crystallogr. Sect. F, 64, 343-350.
[Cornell 2009] Cornell, K.A.; Primus, S.; Martinez, J.A.; Parveen, N. Assessment of methylthioadenosine/S-adenosylhomocysteine nucleosidases of Borrelia burgdorferi as targets for novel antimicrobials using a novel high-throughput method (2009), J. Antimicrob. Chemother., 63, 1163-1172.
[Gutierrez 2009] Gutierrez, J.A.; Crowder, T.; Rinaldo-Matthis, A.; Ho, M.C.; Almo, S.C.; Schramm, V.L. Transition state analogs of 5'-methylthioadenosine nucleosidase disrupt quorum sensing (2009), Nat. Chem. Biol., 5, 251-257.
[Oh 2008] Oh, S.I.; Park, J.; Yoon, S.; Kim, Y.; Park, S.; Ryu, M.; Nam, M.J.; Ok, S.H.; Kim, J.K.; Shin, J.S.; Kim, K.N. The Arabidopsis calcium sensor calcineurin B-like 3 inhibits the 5'-methylthioadenosine nucleosidase in a calcium-dependent manner (2008), Plant Physiol., 148, 1883-1896.
[Siu 2011] Siu, K.K.; Asmus, K.; Zhang, A.N.; Horvatin, C.; Li, S.; Liu, T.; Moffatt, B.; Woods, V.L.; Howell, P.L. Mechanism of substrate specificity in 5-methylthioadenosine/S-adenosylhomocysteine nucleosidases (2011), J. Struct. Biol., 173, 86-98.
[Bretes 2011] Bretes, E.; Guranowski, A.; Nuc, K. 5'-methylthioadenosine nucleosidase from yellow lupine (Lupinus luteus): molecular characterization and mutational analysis (2011), Protein Pept. Lett., 18, 817-824.
[Kim 2014] Kim, R.Q.; Offen, W.A.; Davies, G.J.; Stubbs, K.A. Structural enzymology of Helicobacter pylori methylthioadenosine nucleosidase in the futalosine pathway (2014), Acta Crystallogr. Sect. D, 70, 177-185.
[Kang 2014] Kang, X.; Zhao, Y.; Jiang, D.; Li, X.; Wang, X.; Wu, Y.; Chen, Z.; Zhang, X.C. Crystal structure and biochemical studies of Brucella melitensis 5-methylthioadenosine/S-adenosylhomocysteine nucleosidase (2014), Biochem. Biophys. Res. Commun., 446, 965-970.
[Mishra 2012] Mishra, V.; Ronning, D.R. Crystal structures of the Helicobacter pylori MTAN enzyme reveal specific interactions between S-adenosylhomocysteine and the 5-alkylthio binding subsite (2012), Biochemistry, 51, 9763-9772.
[Wang 2014] Wang, S.; Thomas, K.; Schramm, V.L. Catalytic site cooperativity in dimeric methylthioadenosine nucleosidase (2014), Biochemistry, 53, 1527-1535.
[Gao 2013] Gao, Q.; Zheng, D.; Yuan, Z. Substrate preference of 5'-methylthioadenosine/S-adenosylhomocysteine nucleosidase in Burkholderia thailandensis (2013), FEMS Microbiol. Lett., 339, 110-116.
[Bao 2013] Bao, Y.; Li, Y.; Jiang, Q.; Zhao, L.; Xue, T.; Hu, B.; Sun, B. Methylthioadenosine/S-adenosylhomocysteine nucleosidase (Pfs) of Staphylococcus aureus is essential for the virulence independent of LuxS/AI-2 system (2013), Int. J. Med. Microbiol., 303, 190-200.
[Cho 2012] Cho, Y.; Kim, J.; Kim, D. Cobalt-requiring 5'-deoxy-5'-methylthioadenosine nucleosidase from soybean (Glycine max) cotyledon (2012), J. Plant Biochem. Biotechnol., 21, 113-116.
[Thomas 2012] Thomas, K.; Haapalainen, A.M.; Burgos, E.S.; Evans, G.B.; Tyler, P.C.; Gulab, S.; Guan, R.; Schramm, V.L. Femtomolar inhibitors bind to 5'-methylthioadenosine nucleosidases with favorable enthalpy and entropy (2012), Biochemistry, 51, 7541-7550.
[Chen 2012] Chen, H.; Yang, H.; Hu, Z.; Yang, H.; Ma, H.; Gao, S.; Guo, Q.; Bai, W.; Qin, L.; Li, L. Prokaryotic expression and activity analysis of 5'-methylthioadenosine nucleosidase in Mycobacterium tuberculosis (2012), Chin. J. Microbiol. Immunol., 32, 589-594.
[Bao 2015] Bao, Y.; Zhang, X.; Jiang, Q.; Xue, T.; Sun, B. Pfs promotes autolysis-dependent release of eDNA and biofilm formation in Staphylococcus aureus (2015), Med. Microbiol. Immunol., 204, 215-226.
[Waduwara-Jayabahu 2012] Waduwara-Jayabahu, I.; Oppermann, Y.; Wirtz, M.; Hull, Z.T.; Schoor, S.; Plotnikov, A.N.; Hell, R.; Sauter, M.; Moffatt, B.A. Recycling of methylthioadenosine is essential for normal vascular development and reproduction in Arabidopsis (2012), Plant Physiol., 158, 1728-1744.